Curated chemical-gene interactions, Comparative Toxicogenomics Database
Organism: Sus scrofa

The compound results in decreased uptake of protein:
- AMBP (PMID 9019736)

The compound results in increased expression of mRNA:
- NOS3 (PMID 11382920)

Compound: 2,4-Dinitrophenol (MeSH D019297)
